Text mining of the figure suggests these Homo sapiens genes: FGFR3, RYK, LMTK1, INSR, NTRK1, EPHB6, ERBB2, ERBB3, EPHB4, EPHB1, AXL, TEK, MERTK, TIE1, RET, EPHB3, EPHB2, ROR2, NTRK3, PDGFRB, KIT, ROR1, NTRK2, PDGFRA, KDR, EGFR, GPR21, GPR4, GPR156, GPR153, GPR135, GPR162, GPR63, GPR173, GPR27, GPR161, GPR19, GPR137, GPR85, GPR137C, GPR157, GPR108, GPR180, GPR155, GPR37, GPR107, GPR183, GPR20, GPR50, ACKR5, KRAS, HRAS, PIK3CD, PIK3R2, SOS2, GRB2, PTEN, ADCY1, PAK2, PAK3, PAK1, PRKCZ, PRKCE, PRKCB, MAP9, MAP3K10, MAP3K4, MAP3K7, CA1, CA3, PRKACA, PRKAR2B, PRKAR1A, PRKAR2A, MAP2K5, MAP2, MAP7, MAP2K1, MAP6, MAPK6, MAPK12, MAPK10, MAPK7, MAPK4, MAPK15

Caption: Shown is an integrative view of all core signalling components of the growth factor signalling pathway. Each square represents one gene paralogue of the indicated gene family (except for the RTK (receptor tyrosine kinase) which contains multiple gene families, where each square represents one gene encoding an RTK). The translational efficiency of each gene in the mesoderm at E11.5 is shown by colour-coding in a blue (TE-low) to red (TE-high) scale. PI3K-c/PKA-c and PI3K-r/PKA-r refer to their catalytic and regulatory subunits respectively. The *or+mark genes that have significantly low (TE-low) or high (TE-high) translational efficiency as defined in . Pointed arrows or blunt arrows indicate either stimulation or inhibition in signal transduction.
Paper: Pervasive translational regulation of the cell signalling circuitry underlies mammalian development. Kotaro Fujii, et al. Nat Commun. 2017;8:14443. PMC5316868, F2
Pathway figure: Pervasive translational regulation of the cell signalling circuitry underlies mammalian development
